MNXR158301: Palmitoyl Coenzyme A Hydrolase

Reaction: (8Z,11Z)-eicosadienoyl-CoA + H2O = 8,11-Eicosadienoic acid + CoA
Mass and charge balanced.
Compounds:
- (8Z,11Z)-eicosadienoyl-CoA (MNXM1371775; chebi:78670), C41H66N7O17P3S, charge -4, SMILES CCCCCCCC/C=C\C/C=C\CCCCCCC(=O)SCCNC(=O)CCNC(=O)[C@H](O)C(C)(C)COP(=O)([O-])OP(=O)([O-])OC[C@H]1O[C@@H](N2C=NC3=C2N=CN=C3N)[C@H](O)[C@@H]1OP(=O)([O-])[O-]
- H2O (WATER; mnx:WATER), H2O, charge 0, SMILES [H]O[H]
- 8,11-Eicosadienoic acid (MNXM489476; chebi:180356), C20H36O2, charge 0, SMILES CCCCCCCC/C=C/C/C=C/CCCCCCC(=O)O
- CoA (MNXM727276; chebi:57287), C21H32N7O16P3S, charge -4, SMILES CC(C)(COP(=O)([O-])OP(=O)([O-])OC[C@H]1O[C@@H](N2C=NC3=C2N=CN=C3N)[C@H](O)[C@@H]1OP(=O)([O-])[O-])[C@@H](O)C(=O)NCCC(=O)NCCS

The same reaction in each source database:
- BiGG HMR_0302 (Palmitoyl Coenzyme A Hydrolase): Coenzyme A + H+ + 8Z,11Z-Eicosadienoic Acid = H2O H2O + 8Z,11Z-Eicosadienoyl Coenzyme A
- VMH HMR_0302: Water + 8Z,11Z-Eicosadienoyl Coenzyme A => h + Coenzyme A + 8Z,11Z-Eicosadienoic Acid
